phosphatidylcholine biosynthesis VII

Source: MetaCyc pathway diagram

Processes:
1. sn-glycero-3-phosphocholine + an acyl-CoA => a 1-acyl-sn-glycero-3-phosphocholine + coenzyme A
2. an acyl-CoA + a 1-acyl-sn-glycero-3-phosphocholine => a phosphatidylcholine + coenzyme A
   catalysed by: lysophosphatidylcholine acyltransferase [plasma membrane]; lysophospholipid acyltransferase LPCAT4 [endoplasmic reticulum lumen]; acyl-CoA:lysophosphatidylcholine acyltransferase; YPR140W

Identifier: PWY-7470
